MNXR185935: reaction in the MetaNetX namespace

Reaction: a (9Z,12E)-hexadecadienoyl-containing glycerolipid + 2 FERRICYTOCHROME-B5 + 2 H2O = a (9Z)-hexadecenoyl-containing glycerolipid + 2 FERROCYTOCHROME-B5 + O2
Not balanced or not checked.

The same reaction in each source database:
- ModelSEED rxn44778: O2 + 2 H+ + 2 FERROCYTOCHROME-B5 + Palmitoleoyl-lipid = 2 H2O + 2 FERRICYTOCHROME-B5 + CPD-17413
